(25R)-3-oxo-4-cholesten-26-oate (cpd32634) in ModelSEED biochemistry

formula C27H41O3, charge -1, mass 413.619; SMILES C[C@H](CCC[C@@H](C)[C@H]1CC[C@H]2[C@@H]3CC=C4CC(=O)CC[C@]4(C)[C@H]3CC[C@]12C)C(=O)[O-]; InChIKey GODJMHBXPZFJCV-MNVVPKPGSA-M

Synonyms: (25R),26-3-keto-4-cholestenoate; (25R)-3-ketocholest-4-en-26-oate; (25R)-3-oxocholest-4-en-26-oate; (25R)-3-oxocholest-4-en-26-oic acid; (25R)-delta4-dafachronate; (5alpha,25R)-3-oxocholest-4-en-26-oate; cholest-4-en-3-one-26-oate

MetaCyc CPD-19067; ChEBI 71570

Formed in:
- 3 O2 + 5 H+ + Cholestenone + 6 Reduced-ferredoxins <=> 4 H2O + 6 Oxidized-ferredoxins + (25R)-3-oxo-4-cholesten-26-oate (rxn41947, EC 1.14.15.28)
- O2 + H+ + 2 Reduced-ferredoxins + (25R)-26-oxocholest-4-en-3-one <=> H2O + 2 Oxidized-ferredoxins + (25R)-3-oxo-4-cholesten-26-oate (rxn45394)
- O2 + H+ + (25R)-26-oxocholest-4-en-3-one + 2 reduced [2Fe-2S]-[ferredoxin] <=> H2O + (25R)-3-oxo-4-cholesten-26-oate + 2 oxidized [2Fe-2S]-[ferredoxin] (rxn51826)
- 3 O2 + 5 H+ + Cholestenone + 6 reduced [2Fe-2S]-[ferredoxin] <=> 4 H2O + (25R)-3-oxo-4-cholesten-26-oate + 6 oxidized [2Fe-2S]-[ferredoxin] (rxn52866)
- H2O + NAD + (25R)-26-oxocholest-4-en-3-one => NADH + 2 H+ + (25R)-3-oxo-4-cholesten-26-oate (rxn57095)
- (25R)-3-oxo-4-cholesten-26-oate [outside] <=> (25R)-3-oxo-4-cholesten-26-oate [inside] (rxn59349)
Consumed in:
- ATP + CoA + (25R)-3-oxo-4-cholesten-26-oate <=> PPi + AMP + (25R)-3-oxocholest-4-en-26-oyl-CoA (rxn47095)